4-hydroxyproline betaine 2-epimerase
KEGG ortholog K21617
Symbol: hpbD
EC: 5.1.1.22

Reactions catalysed:
  (-)-Betonicine <=> Turicine (R11630)
  Stachydrine <=> D-Proline betaine (R11631)

Functional classification:
  KEGG Orthology (KO) > Not Included in Pathway or Brite > Unclassified: metabolism > Enzymes with EC numbers
  Enzymes > 5. Isomerases > 5.1  Racemases and epimerases > 5.1.1  Acting on amino acids and derivatives > 5.1.1.22  4-hydroxyproline betaine 2-epimerase

Cross-references:
  COG: COG4948

References:
  Kumar R et al. Prediction and biochemical demonstration of a catabolic pathway for the osmoprotectant proline betaine. MBio 5:e00933-13 (2014) PMID:24520058
